Curated model of A. baumannii ATCC 19606 (BioModels MODEL2406250008): MET transport
Organism: Acinetobacter baumannii ATCC 19606 = CIP 70.34 = JCM 6841
1 reaction and 2 genes.

1. L-Methionine ABC transporter (R844)
   External L-Methionine [extracellular] + ATP [cytoplasm] => L-Methionine [cytoplasm] + ADP [cytoplasm] + Orthophosphate [cytoplasm]
   Genes: PROKKA_03277 and PROKKA_03274